A KEGG ortholog group

Functional classification:
  KEGG Orthology (KO) > Brite Hierarchies > Protein families: genetic information processing > Chromosome and associated proteins
  Chromosome and associated proteins > Eukaryotic type > Centrosome formation proteins > Microtubules and associated factors > Microtubule-associated proteins

Name of this ortholog: microtubule cross-linking factor
KEGG ortholog K27704
Symbol: MTCL

Genes in model organisms:
  Homo sapiens (human): MTCL2, MTCL1, MTCL3
  Mus musculus (house mouse): Mtcl2, Mtcl3, Mtcl1
  Rattus norvegicus (rat): Mtcl3, Mtcl2, Mtcl1
  Danio rerio (zebrafish): si:ch211-197l9.2, mtcl3, mtcl1, mtcl3b, mtcl2

References:
  Ferreira LT et al. SOGA1 and SOGA2/MTCL1 are CLASP-interacting proteins required for faithful chromosome segregation in human cells. Chromosome Res 29:159-173 (2021) PMID:33587225
  Sato Y et al. The novel PAR-1-binding protein MTCL1 has crucial roles in organizing microtubules in polarizing epithelial cells. J Cell Sci 126:4671-83 (2013) PMID:23902687
